Reduced-Putidaredoxins (cpd28073) in ModelSEED biochemistry

formula Fe2R8S2, charge 5; SMILES *[*][Fe+2]1([*]*)[S][Fe+3]([*]*)([*]*)[S]1

Synonyms: a reduced putidaredoxin; a reduced putidaredoxin [iron-sulfur] cluster

MetaCyc Reduced-Putidaredoxins

Consumed in:
- O2 + 2 H+ + D-Camphor + Reduced-Putidaredoxins <=> H2O + (+)-exo-5-Hydroxycamphor + Oxidized-Putidaredoxins (rxn20737, EC 1.14.15.1)
- O2 + 2 H+ + (-)-Camphor + Reduced-Putidaredoxins <=> H2O + (-)-3-exo-hydroxycamphor + Oxidized-Putidaredoxins (rxn23341, EC 1.14.15.1)
- NAD + H+ + Reduced-Putidaredoxins <=> NADH + Oxidized-Putidaredoxins (rxn23412, EC 1.18.1.-)
- O2 + 2 H+ + D-Camphor + Reduced-Putidaredoxins <=> H2O + (+)-6-endo-hydroxycamphor + Oxidized-Putidaredoxins (rxn23584, EC 1.14.15.-)
- O2 + 2 H+ + D-Camphor + 2 Reduced-Putidaredoxins <=> H2O + (+)-exo-5-Hydroxycamphor + 2 Oxidized-Putidaredoxins (rxn40489, EC 1.14.15.1)
- O2 + 2 H+ + 2-adamantanone + 2 Reduced-Putidaredoxins <=> H2O + 5-hydroxyadamantan-2-one + 2 Oxidized-Putidaredoxins (rxn41773)
- O2 + 5 H+ + Tetrachloromethane + 6 Reduced-Putidaredoxins <=> 2 H2O + Cl- + Chloroform + 6 Oxidized-Putidaredoxins (rxn42465)
- O2 + 2 H+ + 4-oxahomoadamantan-5-one + 2 Reduced-Putidaredoxins <=> H2O + 1-hydroxy-4-oxahomoadamantan-5-one + 2 Oxidized-Putidaredoxins (rxn45215)
- O2 + 2 H+ + (-)-Camphor + 2 Reduced-Putidaredoxins <=> H2O + (-)-3-exo-hydroxycamphor + 2 Oxidized-Putidaredoxins (rxn45420)
- NAD + H+ + 2 Reduced-Putidaredoxins <=> NADH + 2 Oxidized-Putidaredoxins (rxn47755, EC 1.18.1.5)
- O2 + 2 H+ + D-Camphor + 2 Reduced-Putidaredoxins <=> H2O + (+)-6-endo-hydroxycamphor + 2 Oxidized-Putidaredoxins (rxn48455, EC 1.14.15.10)